# DPL1, sphinganine-1-phosphate aldolase DPL1 (Saccharomyces cerevisiae S288c)

Lipid-related gene in the LIPID MAPS Proteome Database (LMP007086). Gene ID 851888. UniProt Q05567.

Synonyms: BST1
Alternate names: sphinganine-1-phosphate aldolase DPL1
EC Number: 4.1.2.27
Catalytic Activity: Sphinganine 1-phosphate = phosphoethanolamine + palmitaldehyde. {ECO:0000269 PubMed:20696404}.
Cofactor: Name=pyridoxal 5'-phosphate; Xref=ChEBI:CHEBI:597326; Evidence={ECO:0000269 PubMed:20696404};
Function: Cleaves phosphorylated sphingoid bases (PSBs), such as sphingosine-1-phosphate, into fatty aldehydes and phosphoethanolamine. {ECO:0000269 PubMed:20696404, ECO:0000269 PubMed:9334171}.
Pathway: Lipid metabolism; sphingolipid metabolism.
Similarity: Belongs to the group II decarboxylase family. Sphingosine-1-phosphate lyase subfamily. {ECO:0000305}.
Subunit: Homodimer. {ECO:0000269 PubMed:20696404}.
KEGG pathways: Metabolic pathways; Sphingolipid metabolism
Reactome pathways: Sphingolipid de novo biosynthesis
GO function: carboxy-lyase activity (IEA); pyridoxal phosphate binding (IEA); sphinganine-1-phosphate aldolase activity (IDA)
GO process: calcium-mediated signaling (IMP); carboxylic acid metabolic process (IEA); cellular response to starvation (IMP); sphingolipid metabolic process (IMP)
GO component: cortical endoplasmic reticulum (IDA); perinuclear endoplasmic reticulum (IDA)
Domains: Pyridoxal phosphate-dependent decarboxylase; Pyridoxal phosphate-dependent transferase; Pyridoxal phosphate-dependent transferase, major region, subdomain 1